MYCN (Homo sapiens): relations recorded in Comparative Toxicogenomics Database
Pathway Commons computed the links between genes from records about chemicals. Many just mean that two genes share a chemical or a treatment in the cited papers.

MYCN changes the state of CASP3 [PMID 30672053]; PARP1 [PMID 30672053].
MYCN controls expression of ABCC1.
MYCN has its expression controlled by ALK [PMID 18724359, 18990089, 20719933, 22286764, 22439933, 23201355 and 3 more]; IGF1; MIR1972-2 [PMID 30713602]; NOG [PMID 27188386].
MYCN has its state changed by IGF2BP1 [PMID 37246217].
MYCN is affected by (R)-pantothenic acid [PMID 19397697]; 17alpha-ethynylestradiol [PMID 18936297, 20170705, 26865667]; 17beta-estradiol [PMID 17404688, 31614463]; 2-methylcholine [PMID 21179406]; Aflatoxin B2 alpha [PMID 30157460]; Arsenic Trioxide [PMID 12478894, 20458559, 24685274]; CGP 52608 [PMID 28238834]; LY294002 [PMID 12569580]; Tryptanthrine [PMID 23500671]; all-trans-retinoic acid [PMID 16604517, 17229153, 17283129, 17486130, 18230668, 23724009]; benzo[a]pyrene [PMID 27901495]; benzo[e]pyrene [PMID 30157460]; bisphenol A [PMID 20170705, 25181051, 29275510]; butanal [PMID 26079696]; cadmium dichloride [PMID 12634122]; cannabidiol [PMID 30713602]; cisplatin [PMID 30871063]; coumarin [PMID 35688186]; crizotinib [PMID 22286764]; crocin-1 [PMID 30672053]; dichromium trioxide [PMID 12634122]; dioxygen [PMID 26516004]; dorsomorphin [PMID 27188386]; emetine [PMID 37246217]; entinostat [PMID 26272509, 27188386].
MYCN is affected by fonofos [PMID 22847954]; genistein [PMID 26865667]; isotretinoin [PMID 17486130]; lead diacetate [PMID 12634122]; methapyrilene [PMID 30157460]; methylmercury chloride [PMID 23179753, 26272509, 27188386]; niclosamide [PMID 31398420, 36318118]; panobinostat [PMID 26272509, 26733615, 27188386]; parathion [PMID 22847954]; pelabresib [PMID 37246217]; progesterone [PMID 17404688]; silicon dioxide [PMID 34973136]; sodium arsenite [PMID 12016162, 12634122, 28589171]; sunitinib [PMID 31533062]; terbufos [PMID 22847954]; thapsigargin [PMID 22378314]; trichostatin A [PMID 24935251, 26272509, 27188386]; triclosan [PMID 30510588]; tunicamycin [PMID 22378314]; valproic acid [PMID 19136453, 20546886, 21427059, 23179753, 24383497, 24935251 and 4 more]; vorinostat [PMID 26272509, 27188386]; wortmannin [PMID 12569580].
MYCN is in a complex with BRD4; RORA.